Ferroptosis in Non-Small Cell Lung Cancer: Progression and Therapeutic Potential on It
Ferroptosis in Non-Small Cell Lung Cancer: Progression and Therapeutic Potential on It. Jiayu Zou, et al. Int J Mol Sci. 2021 Dec;22(24):13335. PMC8704137, F4

Two regulation pathways concerning ferroptosis in NSCLC when cysteine was silenced. (A) GSH-dependent GPX4 signaling, the depleted cysteine induced ferroptosis. (B) GSH-independent pathway, the decreased cysteine suppressed ferroptosis without affecting GSH.

Possible Homo sapiens genes, matched automatically to the figure's text: GSS, SLC3A2, SLC7A11, GSR, FOCAD
Possible Mus musculus genes, matched automatically to the figure's text: Gss, Slc3a2, Slc7a11, Gsr, Focad, Gclc
